Organism: Francisella tularensis subsp. tularensis (strain SCHU S4 / Schu 4)

Sub-pathway: D-glyceraldehyde 3-phosphate and glycerone phosphate from D-glucose
Step 2 of 4: Glucose-6-phosphate isomerase, gene pgi (FTT_1315c), UniProt Q5NFC4, EC 5.3.1.9
  alpha-D-glucose 6-phosphate = beta-D-fructose 6-phosphate [RHEA:11816]
  Location: Cytoplasm
  Function: Catalyzes the reversible isomerization of glucose-6-phosphate to fructose-6-phosphate.
  Evidence for the pathway: by sequence model

Sub-pathway: D-glyceraldehyde 3-phosphate from glycerone phosphate
Step 1 of 1: Triosephosphate isomerase, gene tpiA (FTT_0080), UniProt Q5NII7, EC 5.3.1.1
  D-glyceraldehyde 3-phosphate = dihydroxyacetone phosphate [RHEA:18585]
  Location: Cytoplasm
  Function: Involved in the gluconeogenesis. Catalyzes stereospecifically the conversion of dihydroxyacetone phosphate (DHAP) to D-glyceraldehyde-3-phosphate (G3P).
  Evidence for the pathway: by sequence model

Sub-pathway: pyruvate from D-glyceraldehyde 3-phosphate
Step 2 of 5: Phosphoglycerate kinase, gene pgk (FTT_1367c), UniProt Q5NF76, EC 2.7.2.3
  (2R)-3-phosphoglycerate + ATP = (2R)-3-phospho-glyceroyl phosphate + ADP [RHEA:14801]
  Location: Cytoplasm
  Evidence for the pathway: by sequence model
Step 3 of 5: 2,3-bisphosphoglycerate-independent phosphoglycerate mutase, gene gpmI (FTT_1329), UniProt Q5NFB1, EC 5.4.2.12
  (2R)-2-phosphoglycerate = (2R)-3-phosphoglycerate [RHEA:15901]
  Cofactors: Mn(2+)
  Evidence for the pathway: by sequence model
Step 4 of 5: Enolase, gene eno (FTT_0709), UniProt Q5NGW8, EC 4.2.1.11
  (2R)-2-phosphoglycerate = phosphoenolpyruvate + H2O [RHEA:10164]
  Cofactors: Mg(2+)
  Location: Cytoplasm. Secreted. Cell surface
  Function: Catalyzes the reversible conversion of 2-phosphoglycerate (2-PG) into phosphoenolpyruvate (PEP). It is essential for the degradation of carbohydrates via glycolysis.
  Evidence for the pathway: by sequence model

Pathway: glycolysis (carbohydrate degradation) in Francisella tularensis subsp. tularensis (strain SCHU S4 / Schu 4).
